MNXR173977: nitrite reductase (cytochrome, ammonia-forming)

Reaction: nitrite (MNXM107) + 8 H(+) (MNXM1) + 6 Cytochromes-C-Reduced (MNXM537) = 6 an oxidized c-type cytochrome (MNXM230) + NH4(+) (MNXM729302) + 2 H2O (WATER)
Mass and charge balanced.
Compounds:
- nitrite (MNXM107; chebi:16301), NO2, charge -1, SMILES O=N[O-]
- H(+) (MNXM1; mnx:PROTON), H, charge 1, SMILES [H+]
- Cytochromes-C-Reduced (MNXM537; seedM:cpd26785), C34H32FeN4O4S2*2, charge -2, SMILES [*]SC(C)C1=C(C)C2=CC3=C(C(C)S[*])C(C)=C4C=C5C(C)=C(CCC(=O)[O-])C6=[N+]5[Fe-2]5(N2C1=CC1=C(C)C(CCC(=O)[O-])=C([CH+]6)N15)N43
- an oxidized c-type cytochrome (MNXM230; metacycM:Cytochromes-C-Oxidized), C34H32FeN4O4S2*2, charge -1, SMILES [*]SC(C)C1=C(C)C2=CC3=C(C(C)S[*])C(C)=C4C=C5C(C)=C(CCC(=O)[O-])C6=[N+]5[Fe-]5(N7C(=CC1=[N+]25)C(C)=C(CCC(=O)[O-])C7=C6)N43
- NH4(+) (MNXM729302; chebi:28938), H4N, charge 1, SMILES [H][N+]([H])([H])[H]
- H2O (WATER; mnx:WATER), H2O, charge 0, SMILES [H]O[H]
EC numbers: 1.7.2.2 (nitrite reductase (cytochrome; ammonia-forming))

The same reaction in each source database:
- ModelSEED rxn17263 (nitrite reductase (cytochrome, ammonia-forming); 1.7.2.2-RXN.c; ammonia:ferricytochrome-c oxidoreductase; cytochrome c nitrite reductase; multiheme nitrite reductase): 2 H2O + NH3 + 6 Cytochromes-C-Oxidized = 7 H+ + Nitrite + 6 Cytochromes-C-Reduced
- ModelSEED rxn17264 (nitrite reductase (cytochrome, ammonia-forming); 1.7.2.2-RXN.p; ammonia:ferricytochrome-c oxidoreductase; cytochrome c nitrite reductase; multiheme nitrite reductase): 2 H2O + NH3 + 6 Cytochromes-C-Oxidized = 7 H+ + Nitrite + 6 Cytochromes-C-Reduced
- ModelSEED rxn46715: 7 H+ + Nitrite + 6 Cytochromes-C-Reduced = 2 H2O + NH4+ + 6 Cytochromes-C-Oxidized
